Herbicides
Rattus norvegicus, Comparative Toxicogenomics Database, MeSH D006540

Herbicides results in decreased expression of mRNA:
- Areg, Ccnd1, Egfr, Esr1, Igf1, Igf1r (PMID 32360609)
- Slc18a2, Slc6a3, Th, Txn1 (PMID 23123945)

Herbicides results in increased expression of mRNA:
- Cyp11a1, Cyp17a1 (PMID 30268827)
- Cyp19a1, Gper1 (PMID 24930125)

Herbicides results in increased expression of protein:
- Cyp19a1, Gper1 (PMID 24930125)
- Esr1 (PMID 29746933)
- Tnf (PMID 21784030)

Herbicides results in decreased activity of protein:
- G6pd, Gpt (PMID 24636977)

Herbicides results in decreased expression of protein:
- Hoxa10, Lif (PMID 32640336)

Herbicides results in decreased phosphorylation of protein:
- Mapk1, Mapk3 (PMID 32360609)

Herbicides results in decreased expression of:
- Prm1 (PMID 24930125)

Interactions in context:
- [[Phytochemicals co-treated with Environmental Pollutants co-treated with Food Preservatives co-treated with Plasticizers co-treated with Sunscreening Agents co-treated with Insecticides co-treated with Fungicides, Industrial co-treated with Herbicides] affects the susceptibility to perfluoro-n-nonanoic acid] which results in decreased expression of BDNF protein (PMID 25588985)
- [perfluoro-n-nonanoic acid co-treated with [Phytochemicals co-treated with Environmental Pollutants co-treated with Food Preservatives co-treated with Plasticizers co-treated with Sunscreening Agents co-treated with Insecticides co-treated with Fungicides, Industrial co-treated with Herbicides]] results in increased expression of CYP19A1 mRNA (PMID 25588985)
- [perfluoro-n-nonanoic acid co-treated with [Phytochemicals co-treated with Environmental Pollutants co-treated with Food Preservatives co-treated with Plasticizers co-treated with Sunscreening Agents co-treated with Insecticides co-treated with Fungicides, Industrial co-treated with Herbicides]] results in decreased expression of FSHB protein (PMID 25588985)
- Herbicides binds to and results in decreased activity of GSTA1 protein (PMID 6686184)
- Herbicides binds to and results in increased activity of GSTA3 protein (PMID 6686184)
- Herbicides binds to and results in decreased activity of GSTM1 protein (PMID 6686184)
- Herbicides binds to and results in decreased activity of GSTT1 protein (PMID 6686184)
- Herbicides binds to and results in decreased activity of GSTT2 protein (PMID 6686184)
- [perfluoro-n-nonanoic acid co-treated with [Phytochemicals co-treated with Environmental Pollutants co-treated with Food Preservatives co-treated with Plasticizers co-treated with Sunscreening Agents co-treated with Insecticides co-treated with Fungicides, Industrial co-treated with Herbicides]] results in decreased expression of HSD11B1 mRNA (PMID 25588985)
- [perfluoro-n-nonanoic acid co-treated with [Phytochemicals co-treated with Environmental Pollutants co-treated with Food Preservatives co-treated with Plasticizers co-treated with Sunscreening Agents co-treated with Insecticides co-treated with Fungicides, Industrial co-treated with Herbicides]] results in decreased expression of HSD17B3 mRNA (PMID 25588985)
- [perfluoro-n-nonanoic acid co-treated with [Phytochemicals co-treated with Environmental Pollutants co-treated with Food Preservatives co-treated with Plasticizers co-treated with Sunscreening Agents co-treated with Insecticides co-treated with Fungicides, Industrial co-treated with Herbicides]] results in decreased expression of LHB protein (PMID 25588985)
- [[Phytochemicals co-treated with Environmental Pollutants co-treated with Food Preservatives co-treated with Plasticizers co-treated with Sunscreening Agents co-treated with Insecticides co-treated with Fungicides, Industrial co-treated with Herbicides] affects the susceptibility to perfluoro-n-nonanoic acid] which results in decreased expression of POMC protein modified form (PMID 25588985)
- [[Phytochemicals co-treated with Environmental Pollutants co-treated with Food Preservatives co-treated with Plasticizers co-treated with Sunscreening Agents co-treated with Insecticides co-treated with Fungicides, Industrial co-treated with Herbicides] affects the susceptibility to perfluoro-n-nonanoic acid] which results in decreased expression of PRL protein (PMID 25588985)
- [perfluoro-n-nonanoic acid co-treated with [Phytochemicals co-treated with Environmental Pollutants co-treated with Food Preservatives co-treated with Plasticizers co-treated with Sunscreening Agents co-treated with Insecticides co-treated with Fungicides, Industrial co-treated with Herbicides]] results in increased expression of SLC22A6 protein (PMID 25588985)
- [Phytochemicals co-treated with Environmental Pollutants co-treated with Food Preservatives co-treated with Plasticizers co-treated with Sunscreening Agents co-treated with Insecticides co-treated with Fungicides, Industrial co-treated with Herbicides] inhibits the reaction [perfluoro-n-nonanoic acid results in decreased expression of SLCO4C1 protein] (PMID 25588985)

Effects on cell and tissue processes:
- Herbicides results in increased cell population proliferation, in Breast, Epithelial Cells (PMID 29746933)
- Herbicides results in increased collagen fibril organization, in Breast (PMID 29746933)
- Herbicides results in decreased embryo implantation, in Uterus (PMID 32640336)
- Herbicides affects estrogen metabolic process, in Serum (PMID 32640336)
- [Herbicides affects estrogen metabolic process] which results in increased abundance of Estradiol, in Serum (PMID 32640336)
- Herbicides results in increased mammary duct terminal end bud growth, in Breast (PMID 29746933)
- Herbicides affects mammary gland development, in Mammary Glands, Animal (PMID 32360609)
- Herbicides results in increased membrane lipid catabolic process, in Liver (PMID 21784030)
- Herbicides results in increased negative regulation of glutamate uptake involved in transmission of nerve impulse, in Hippocampus, Neurons (PMID 24636977)
- Herbicides results in increased negative regulation of glutathione biosynthetic process, in Hippocampus (PMID 24636977)
- Herbicides results in increased positive regulation of glutamate secretion, neurotransmission, in Hippocampus, Neurons (PMID 24636977)
- Herbicides results in increased positive regulation of oxidative stress-induced cell death, in Liver, Hepatocytes (PMID 21784030)
- Herbicides affects regulation of oxidative phosphorylation, in Liver, Mitochondria (PMID 16263381)
